Genistein (part 4 of 5)
Rattus norvegicus, Comparative Toxicogenomics Database, MeSH D019833

- [Genistein co-treated with Methoxychlor] results in increased expression of REG3A mRNA (PMID 21782745)
- Genistein inhibits the reaction [Ethanol results in increased activity of RELA protein] (PMID 23274713)
- Genistein inhibits the reaction [Fructose affects the localization of RELA protein] (PMID 21704028)
- [bisphenol A co-treated with Genistein] results in increased methylation of REN gene (PMID 28505145)
- [bisphenol A co-treated with Genistein] results in increased methylation of RGD1309362 gene (PMID 28505145)
- [Folic Acid co-treated with Genistein] inhibits the reaction [amyloid beta-protein (31-35) results in increased expression of RIPK3 mRNA] (PMID 21205217)
- Genistein inhibits the reaction [amyloid beta-protein (31-35) results in increased expression of RIPK3 mRNA] (PMID 21205217)
- [bisphenol A co-treated with Genistein] results in decreased methylation of RNF125 gene (PMID 28505145)
- [bisphenol A co-treated with Genistein] results in decreased methylation of RNF138 gene (PMID 28505145)
- [bisphenol A co-treated with Genistein] results in decreased methylation of RNF150 gene (PMID 28505145)
- [bisphenol A co-treated with Genistein] results in decreased methylation of RNF8 gene (PMID 28505145)
- [bisphenol A co-treated with Genistein] results in increased methylation of ROBO4 gene (PMID 28505145)
- [bisphenol A co-treated with Genistein] results in increased methylation of ROS1 gene (PMID 28505145)
- [bisphenol A co-treated with Genistein] results in increased methylation of RPL13 gene (PMID 28505145)
- [bisphenol A co-treated with Genistein] results in increased methylation of RPL19 gene (PMID 28505145)
- [bisphenol A co-treated with Genistein] results in increased methylation of RPN2 gene (PMID 28505145)
- [bisphenol A co-treated with Genistein] results in increased methylation of RPRML gene (PMID 28505145)
- [Genistein co-treated with Methoxychlor] results in increased expression of RPS19 mRNA (PMID 21782745)
- [Genistein co-treated with Methoxychlor] results in increased expression of RPS3A mRNA (PMID 21782745)
- [Diethylhexyl Phthalate co-treated with Genistein] results in increased expression of RPS6KA3 mRNA (PMID 32533902)
- [bisphenol A co-treated with Genistein] results in decreased methylation of RPS9 gene (PMID 28505145)
- [bisphenol A co-treated with Genistein] results in increased methylation of RXRG gene (PMID 28505145)
- [Genistein co-treated with Diethylhexyl Phthalate] results in increased expression of SAT1 mRNA (PMID 36674726)
- [Genistein co-treated with Diethylhexyl Phthalate] results in decreased expression of SCARB1 mRNA (PMID 23959011)
- [Genistein co-treated with Diethylhexyl Phthalate] results in increased expression of SCARB2 mRNA (PMID 36674726)
- [Diethylhexyl Phthalate co-treated with Genistein] results in increased expression of SCGB3A1 mRNA (PMID 25031359)
- [Genistein co-treated with Methoxychlor] results in decreased expression of SCN2A mRNA (PMID 21782745)
- [Genistein co-treated with Methoxychlor] results in decreased expression of SCN4A mRNA (PMID 21782745)
- [Genistein co-treated with Methoxychlor] results in decreased expression of SCNN1A mRNA (PMID 21782745)
- [Genistein co-treated with Methoxychlor] results in increased expression of SCTR mRNA (PMID 21782745)
- Genistein promotes the reaction [bisphenol A results in increased expression of SCTR mRNA] (PMID 27178563)
- [bisphenol A co-treated with Genistein] results in increased methylation of SDC1 gene (PMID 28505145)
- [Genistein co-treated with Methoxychlor] results in increased expression of SDC3 mRNA (PMID 21782745)
- [Genistein co-treated with Methoxychlor] results in increased expression of SELP mRNA (PMID 21782745)
- [Diethylhexyl Phthalate co-treated with Genistein] results in increased expression of SEMA3A mRNA (PMID 32533902)
- [Genistein co-treated with Methoxychlor] results in increased expression of SERPINA1 mRNA (PMID 21782745)
- [bisphenol A co-treated with Genistein] results in increased methylation of SGPP2 gene (PMID 28505145)
- [Diethylhexyl Phthalate co-treated with Genistein] results in increased expression of SH2D1B mRNA (PMID 32533902)
- [Genistein co-treated with Methoxychlor] results in decreased expression of SLC10A1 mRNA (PMID 21782745)
- [Genistein co-treated with Methoxychlor] results in decreased expression of SLC13A2 mRNA (PMID 21782745)
- [Genistein co-treated with Methoxychlor] results in increased expression of SLC15A2 mRNA (PMID 21782745)
- [Genistein results in decreased activity of SLC16A1 protein] which results in decreased uptake of Sodium Oxybate (PMID 17108059)
- [Genistein co-treated with Methoxychlor] results in decreased expression of SLC1A2 mRNA (PMID 21782745)
- [bisphenol A co-treated with Genistein] results in increased methylation of SLC22A3 gene (PMID 28505145)
- [bisphenol A co-treated with Genistein] results in decreased methylation of SLC27A6 gene (PMID 28505145)
- [bisphenol A co-treated with Genistein] results in increased methylation of SLC27A6 gene (PMID 28505145)
- [bisphenol A co-treated with Genistein] results in increased methylation of SLC28A2 gene (PMID 28505145)
- [Genistein co-treated with Methoxychlor] results in decreased expression of SLC2A2 mRNA (PMID 21782745)
- Genistein inhibits the reaction [AICA ribonucleotide results in increased localization of SLC2A4 protein] (PMID 11978788)
- [bisphenol A co-treated with Genistein] results in increased methylation of SLC35F1 gene (PMID 28505145)
- [bisphenol A co-treated with Genistein] results in increased methylation of SLC5A8 gene (PMID 28505145)
- [bisphenol A co-treated with Genistein] results in decreased methylation of SLC6A7 gene (PMID 28505145)
- [bisphenol A co-treated with Genistein] results in increased methylation of SLC6A7 gene (PMID 28505145)
- Genistein inhibits the reaction [Galactosamine results in increased phosphorylation of SMAD2 protein] (PMID 27876602)
- Genistein inhibits the reaction [Ethanol results in increased expression of SMAD3 protein] (PMID 23274713)
- Genistein inhibits the reaction [Galactosamine results in increased phosphorylation of SMAD3 protein] (PMID 27876602)
- Genistein inhibits the reaction [Galactosamine results in decreased expression of SMAD7 protein] (PMID 27876602)
- [bisphenol A co-treated with Genistein] results in decreased methylation of SMIM3 gene (PMID 28505145)
- [bisphenol A co-treated with Genistein] results in increased methylation of SNTA1 gene (PMID 28505145)
- [Genistein co-treated with Methoxychlor] results in increased expression of SOD1 mRNA (PMID 21782745)
- Genistein inhibits the reaction [Diethylhexyl Phthalate results in increased expression of SOD2 mRNA] (PMID 26316063)
- Genistein inhibits the reaction [lead acetate results in decreased expression of SOD2 protein] (PMID 26797587)
- Genistein inhibits the reaction [Diethylhexyl Phthalate results in increased expression of SOD3 mRNA] (PMID 26316063)
- [Diethylhexyl Phthalate co-treated with Genistein] results in increased expression of SOHLH2 mRNA (PMID 25031359)
- Genistein inhibits the reaction [Diethylhexyl Phthalate results in decreased expression of SOHLH2 mRNA] (PMID 26316063)
- [Diethylhexyl Phthalate co-treated with Genistein] results in decreased expression of SOX17 mRNA (PMID 25031359)
- [bisphenol A co-treated with Genistein] results in increased methylation of SOX5 gene (PMID 28505145)
- [bisphenol A co-treated with Genistein] results in increased methylation of SPATA21 gene (PMID 28505145)
- [bisphenol A co-treated with Genistein] results in increased methylation of SPG7 gene (PMID 28505145)
- [bisphenol A co-treated with Genistein] results in increased methylation of SPINK2 gene (PMID 28505145)
- [bisphenol A co-treated with Genistein] results in increased methylation of SPPL2C gene (PMID 28505145)
- [bisphenol A co-treated with Genistein] results in increased methylation of SPSB2 gene (PMID 28505145)
- [bisphenol A co-treated with Genistein] results in increased methylation of SPTBN1 gene (PMID 28505145)
- [bisphenol A co-treated with Genistein] results in increased methylation of SPTLC1 gene (PMID 28505145)
- bisphenol A inhibits the reaction [Genistein results in decreased expression of SRC protein] (PMID 24884420)
- Genistein inhibits the reaction [bisphenol A results in increased expression of SRC protein] (PMID 24884420)
- [bisphenol A co-treated with Genistein] results in increased methylation of SRM gene (PMID 28505145)
- [bisphenol A co-treated with Genistein] results in increased methylation of SSX2IP gene (PMID 28505145)
- [Genistein co-treated with Diethylhexyl Phthalate] results in increased expression of ST3GAL4 mRNA (PMID 36674726)
- [Diethylhexyl Phthalate co-treated with Genistein] results in increased expression of STAB1 mRNA (PMID 32533902)
- [Genistein co-treated with daidzein co-treated with glycitin co-treated with genistin co-treated with daidzin co-treated with glycitein] results in decreased expression of STAR mRNA (PMID 28964809)
- [Genistein co-treated with daidzein co-treated with glycitin co-treated with genistin co-treated with daidzin co-treated with glycitein] results in decreased expression of STAR protein (PMID 28964809)
- [Genistein co-treated with Diethylhexyl Phthalate] results in decreased expression of STAR mRNA (PMID 23959011)
- [bisphenol A co-treated with Genistein] results in increased methylation of STOM gene (PMID 28505145)
- [Genistein co-treated with Methoxychlor] results in increased expression of STX6 mRNA (PMID 21782745)
- [bisphenol A co-treated with Genistein] results in increased methylation of STX8 gene (PMID 28505145)
- [Genistein co-treated with Methoxychlor] results in increased expression of STXBP1 mRNA (PMID 21782745)
- [bisphenol A co-treated with Genistein] results in decreased methylation of SUGCT gene (PMID 28505145)
- [bisphenol A co-treated with Genistein] results in decreased methylation of SULT1C2A gene (PMID 28505145)
- [bisphenol A co-treated with Genistein] results in increased methylation of SULT1C2A gene (PMID 28505145)
- [bisphenol A co-treated with Genistein] results in decreased methylation of SULT1C3 gene (PMID 28505145)
- [bisphenol A co-treated with Genistein] results in decreased methylation of SYNE3 gene (PMID 28505145)
- [Genistein co-treated with Methoxychlor] results in decreased expression of SYT2 mRNA (PMID 21782745)
- [Genistein co-treated with Methoxychlor] results in decreased expression of SYT4 mRNA (PMID 21782745)
- [Genistein co-treated with Methoxychlor] results in decreased expression of TAC2 mRNA (PMID 21782745)
- [Genistein co-treated with Methoxychlor] results in decreased expression of TACR3 mRNA (PMID 21782745)
- [bisphenol A co-treated with Genistein] results in decreased methylation of TBC1D22B gene (PMID 28505145)
- Genistein inhibits the reaction [Collagen Type II results in increased expression of TBX21 mRNA] (PMID 18499367)
- [bisphenol A co-treated with Genistein] results in increased methylation of TCL1A gene (PMID 28505145)
- [bisphenol A co-treated with Genistein] results in decreased methylation of TFPT gene (PMID 28505145)
- [Genistein co-treated with vinclozolin] affects the expression of TGFA mRNA (PMID 23410115)
- [Genistein co-treated with vinclozolin] results in decreased expression of TGFA mRNA (PMID 22317923)
- [Diethylhexyl Phthalate co-treated with Genistein] results in decreased expression of TGFB1 mRNA (PMID 32533902)
- Genistein inhibits the reaction [Ethanol results in increased expression of TGFB1 protein] (PMID 23274713)
- Genistein inhibits the reaction [Fructose results in increased expression of TGFB1 protein] (PMID 21704028)
- Genistein inhibits the reaction [Galactosamine results in increased expression of TGFB1 mRNA] (PMID 27876602)
- Genistein inhibits the reaction [Galactosamine results in increased expression of TGFB1 protein] (PMID 27876602)
- [Taurine co-treated with epigallocatechin gallate co-treated with Genistein] inhibits the reaction [Carbon Tetrachloride results in increased expression of TGFB1 protein] (PMID 25448286)
- [Genistein co-treated with Methoxychlor] results in increased expression of TGFBR2 mRNA (PMID 21782745)
- [Diethylhexyl Phthalate co-treated with Genistein] results in decreased expression of THY1 mRNA (PMID 25031359)
- [bisphenol A co-treated with Genistein] results in decreased methylation of TIMD2 gene (PMID 28505145)
- Genistein inhibits the reaction [Ethanol results in increased expression of TIMP1 mRNA] (PMID 23274713)
- [Diethylhexyl Phthalate co-treated with Genistein] results in increased expression of TIRAP mRNA (PMID 32533902)
- Genistein inhibits the reaction [Diethylhexyl Phthalate results in increased expression of TJP1 mRNA] (PMID 26316063)
- [Diethylhexyl Phthalate co-treated with Genistein] results in decreased expression of TKFC mRNA (PMID 32533902)
- [bisphenol A co-treated with Genistein] results in decreased methylation of TMC4 gene (PMID 28505145)
- [Genistein co-treated with Diethylhexyl Phthalate] results in decreased expression of TMEM210 mRNA (PMID 36674726)
- [Genistein co-treated with Diethylhexyl Phthalate] results in decreased expression of TMEM249 mRNA (PMID 36674726)
- Genistein inhibits the reaction [Aluminum Chloride results in increased expression of TNF mRNA] (PMID 28552514)
- Genistein inhibits the reaction [Ethanol results in increased expression of TNF protein] (PMID 23274713)
- Genistein inhibits the reaction [Fructose results in increased expression of TNF protein] (PMID 21704028)
- Genistein inhibits the reaction [Galactosamine results in increased expression of TNF protein] (PMID 25620059)
- [Genistein co-treated with Methoxychlor] results in decreased expression of TNFRSF8 mRNA (PMID 21782745)
- [Genistein co-treated with vinclozolin] results in increased expression of TNNI2 mRNA (PMID 23160963)
- [bisphenol A co-treated with Genistein] results in decreased methylation of TNRC18 gene (PMID 28505145)
- [Genistein co-treated with vinclozolin] results in decreased expression of TP53 mRNA (PMID 32827888)
- [bisphenol A co-treated with Genistein] results in decreased methylation of TRAPPC8 gene (PMID 28505145)
- [bisphenol A co-treated with Genistein] results in increased methylation of TREM2 gene (PMID 28505145)
- [bisphenol A co-treated with Genistein] results in increased methylation of TREML1 gene (PMID 28505145)
- [Diethylhexyl Phthalate co-treated with Genistein] results in decreased expression of TRIM58 mRNA (PMID 32533902)
- [Diethylhexyl Phthalate co-treated with Genistein] results in decreased expression of TRIM9 mRNA (PMID 32533902)
- [Diethylhexyl Phthalate co-treated with Genistein] results in increased expression of TRPM4 mRNA (PMID 32533902)
- [bisphenol A co-treated with Genistein] results in decreased methylation of TSEN34 gene (PMID 28505145)
- [Genistein co-treated with Diethylhexyl Phthalate] results in decreased expression of TSPO mRNA (PMID 36674726)
- [bisphenol A co-treated with Genistein] results in decreased methylation of TTR gene (PMID 28505145)
- [bisphenol A co-treated with Genistein] results in increased methylation of TXNL4B gene (PMID 28505145)
- Genistein inhibits the reaction [Diethylhexyl Phthalate results in increased expression of TXNRD1 mRNA] (PMID 26316063)
- [Diethylhexyl Phthalate co-treated with Genistein] results in increased expression of TYK2 mRNA (PMID 32533902)
- [Genistein co-treated with Methoxychlor] results in increased expression of TYRO3 mRNA (PMID 21782745)
- [bisphenol A co-treated with Genistein] results in increased methylation of UBA5 gene (PMID 28505145)
- [bisphenol A co-treated with Genistein] results in increased methylation of URGCP gene (PMID 28505145)
- [bisphenol A co-treated with Genistein] results in increased methylation of USP7 gene (PMID 28505145)
- [bisphenol A co-treated with Genistein] results in increased methylation of UTP20 gene (PMID 28505145)
- [Diethylhexyl Phthalate co-treated with Genistein] results in increased expression of VEGFA mRNA (PMID 32533902)
- [Genistein co-treated with Methoxychlor] results in decreased expression of VEGP2 mRNA (PMID 21782745)
- [bisphenol A co-treated with Genistein] results in increased methylation of VOM2R37 gene (PMID 28505145)
- [bisphenol A co-treated with Genistein] results in increased methylation of VOM2R38 gene (PMID 28505145)
- [Genistein co-treated with vinclozolin] results in increased expression of WAP mRNA (PMID 23160963)
- Genistein promotes the reaction [vinclozolin results in increased expression of WAP mRNA] (PMID 23160963)
- [Diethylhexyl Phthalate co-treated with Genistein] results in increased expression of WASL mRNA (PMID 32533902)
- [Diethylhexyl Phthalate co-treated with Genistein] results in decreased expression of WT1 mRNA (PMID 25031359)
- [Genistein co-treated with Diethylhexyl Phthalate] results in increased expression of XIAP mRNA (PMID 36674726)
- [bisphenol A co-treated with Genistein] results in increased methylation of YKT6 gene (PMID 28505145)
- [Genistein co-treated with Methoxychlor] results in increased expression of YWHAQ mRNA (PMID 21782745)
- [bisphenol A co-treated with Genistein] results in increased methylation of ZBTB24 gene (PMID 28505145)
- [Genistein co-treated with Diethylhexyl Phthalate] results in decreased expression of ZBTB33 mRNA (PMID 36674726)
- [bisphenol A co-treated with Genistein] results in decreased methylation of ZEB1 gene (PMID 28505145)
- [bisphenol A co-treated with Genistein] results in increased methylation of ZFP275 gene (PMID 28505145)
- [bisphenol A co-treated with Genistein] results in decreased methylation of ZFP330 gene (PMID 28505145)
- [bisphenol A co-treated with Genistein] results in decreased methylation of ZFP521 gene (PMID 28505145)
- [bisphenol A co-treated with Genistein] results in increased methylation of ZFP819 gene (PMID 28505145)

Effects on cell and tissue processes:
- Genistein inhibits the reaction [Fructose affects 4-hydroxyproline biosynthetic process], in Kidney (PMID 21704028)
- Genistein results in increased activation of protein kinase B activity, in Uterus (PMID 29217487)
- Genistein results in increased adipose tissue development, in Adipose Tissue (PMID 24361872)
- Genistein affects allantoin metabolic process, in Plasma (PMID 39954026)
- [Genistein affects allantoin metabolic process] which results in decreased abundance of Allantoin, in Plasma (PMID 39954026)
- Genistein affects amide metabolic process, in Plasma (PMID 39954026)
- [Genistein affects amide metabolic process] which results in decreased abundance of Urea, in Plasma (PMID 39954026)
- Genistein affects amine metabolic process, in Plasma (PMID 39954026)
- [Genistein affects amine metabolic process] which results in decreased abundance of erythro-(2R,3S)-sphingosine, in Plasma (PMID 39954026)
- Genistein affects amino acid metabolic process, in Plasma (PMID 39954026)
- [Genistein affects amino acid metabolic process] which results in decreased abundance of Alanine, in Plasma (PMID 39954026)
- [Genistein affects amino acid metabolic process] which results in decreased abundance of Hydroxyproline, in Plasma (PMID 39954026)
- [Genistein affects amino acid metabolic process] which results in decreased abundance of indole-3-lactic acid, in Plasma (PMID 39954026)
- [Genistein affects amino acid metabolic process] which results in decreased abundance of indoleacetic acid, in Plasma (PMID 39954026)
- [Genistein affects amino acid metabolic process] which results in decreased abundance of Methionine, in Plasma (PMID 39954026)
- [Genistein affects amino acid metabolic process] which results in decreased abundance of Serine, in Plasma (PMID 39954026)
- [Genistein affects amino acid metabolic process] which results in decreased abundance of Tryptophan, in Plasma (PMID 39954026)
- [Genistein affects amino acid metabolic process] which results in decreased abundance of Tyrosine, in Plasma (PMID 39954026)
- [Genistein affects amino acid metabolic process] which results in increased abundance of Glutamine, in Plasma (PMID 39954026)
- [Genistein affects amino acid metabolic process] which results in increased abundance of Isoleucine, in Plasma (PMID 39954026)
- [Genistein affects amino acid metabolic process] which results in increased abundance of Leucine, in Plasma (PMID 39954026)
- [Genistein affects amino acid metabolic process] which results in increased abundance of Phenylalanine, in Plasma (PMID 39954026)
- [Genistein affects amino acid metabolic process] which results in increased abundance of Pyrrolidonecarboxylic Acid, in Plasma (PMID 39954026)
- Genistein inhibits the reaction [Aluminum Chloride results in increased apoptotic chromosome condensation], in Cerebral Cortex (PMID 28552514)
- Genistein inhibits the reaction [Epinephrine inhibits the reaction [Staurosporine results in increased apoptotic DNA fragmentation]], in Heart Ventricles, Myocytes, Cardiac, Cells, Cultured (PMID 11093795)
- [Genistein co-treated with bisphenol A] affects apoptotic process, in Mammary Glands, Animal (PMID 24884420)
- [Genistein co-treated with bisphenol A] results in decreased apoptotic process, in Mammary Glands, Animal (PMID 24884420)
- [Genistein co-treated with bisphenol A] results in increased apoptotic process, in Mammary Glands, Animal (PMID 24884420)
- Genistein inhibits the reaction [[Dithionite co-treated with Glucose deficiency] results in increased apoptotic process], in Brain, Neurons, Cells, Cultured (PMID 27238724)
- Genistein inhibits the reaction [Epinephrine inhibits the reaction [Staurosporine results in increased apoptotic process]], in Heart Ventricles, Myocytes, Cardiac, Cells, Cultured (PMID 11093795)
- Genistein inhibits the reaction [Galactosamine results in increased apoptotic process], in Liver (PMID 25620059, 27876602)
- Genistein inhibits the reaction [lead acetate results in increased apoptotic process], in Hippocampus (PMID 26797587)
- Genistein inhibits the reaction [mono-(2-ethylhexyl)phthalate results in increased apoptotic process], in Sertoli Cells, Cells, Cultured (PMID 29259978)
- Genistein results in increased apoptotic process, in Thymocytes, Cells, Cultured (PMID 11377554)
- Genistein results in increased apoptotic process, in Mammary Glands, Animal (PMID 24884420)
- Genistein inhibits the reaction [bisphenol A results in increased branching involved in mammary gland duct morphogenesis], in Mammary Glands, Animal (PMID 27178563)
- Genistein affects carboxylic acid metabolic process, in Plasma (PMID 39954026)
- [Genistein affects carboxylic acid metabolic process] which results in decreased abundance of 3-phosphoglycerate, in Plasma (PMID 39954026)
- [Genistein affects carboxylic acid metabolic process] which results in decreased abundance of hippuric acid, in Plasma (PMID 39954026)
- [Genistein affects carboxylic acid metabolic process] which results in decreased abundance of Homovanillic Acid, in Plasma (PMID 39954026)
- [Genistein affects carboxylic acid metabolic process] which results in increased abundance of 2-hydroxybutyric acid, in Plasma (PMID 39954026)
- Genistein inhibits the reaction [lead acetate results in increased cell death], in PC12 Cells (PMID 26797587)
- Genistein results in increased cell differentiation, in Mammary Glands, Animal (PMID 7588483)
- [bisphenol A co-treated with Genistein] results in increased cell population proliferation, in Mammary Glands, Animal (PMID 24884420)
- Genistein inhibits the reaction [bisphenol A results in increased cell population proliferation], in Mammary Glands, Animal (PMID 24884420)
- Genistein inhibits the reaction [mono-(2-ethylhexyl)phthalate results in decreased cell population proliferation], in Sertoli Cells, Cells, Cultured (PMID 29259978)
- Genistein results in decreased cell population proliferation, in Mammary Glands, Animal (PMID 22649256)
- Genistein results in increased cell population proliferation, in Mammary Glands, Animal, Epithelial Cells (PMID 7588483)
- Genistein results in increased cell population proliferation, in Mammary Glands, Animal (PMID 24884420)
- [Genistein co-treated with Folic Acid] inhibits the reaction [amyloid beta-protein (31-35) affects cellular calcium ion homeostasis], in Cerebral Cortex, Neurons, Cells, Cultured, Intracellular Space (PMID 21205217)
- Genistein inhibits the reaction [amyloid beta-protein (31-35) affects cellular calcium ion homeostasis], in Cerebral Cortex, Neurons, Cells, Cultured, Intracellular Space (PMID 21205217)
- [Genistein co-treated with Folic Acid] inhibits the reaction [amyloid beta-protein (31-35) results in decreased cellular metabolic process], in Cerebral Cortex, Neurons, Cells, Cultured (PMID 21205217)
- Genistein inhibits the reaction [amyloid beta-protein (31-35) results in decreased cellular metabolic process], in Cerebral Cortex, Neurons, Cells, Cultured (PMID 21205217)
- Genistein results in decreased cellular metabolic process, in Leydig Cells, Cell Line, Tumor (PMID 31201582)
- Genistein inhibits the reaction [Dietary Fats results in decreased cholesterol homeostasis], in Liver (PMID 27171397)
- Genistein inhibits the reaction [Dietary Fats results in decreased cholesterol homeostasis], in Serum (PMID 27171397)
- Genistein inhibits the reaction [[Dietary Fats results in decreased cholesterol homeostasis] which results in increased abundance of Cholesterol], in Liver (PMID 27171397)
- Genistein inhibits the reaction [[Dietary Fats results in decreased cholesterol homeostasis] which results in increased abundance of Cholesterol], in Serum (PMID 27171397)
- Genistein affects cholesterol metabolic process, in Plasma (PMID 39954026)
